overview of telomerase protein component gene htert transcriptional regulation

Organism: Homo sapiens
Source: BioCarta (as imported by the Pathway Interaction Database) tertpathway

Steps (the source gives no order; links and order are inferred where one step's product is used by another):

Reaction 1: Complex assembly
Reaction: HDAC (HDAC1) [nucleus] + SP1 [nucleus] -> SP1/HDAC
Where:
  SP1/HDAC = complex of HDAC (HDAC1), SP1
Leads to: step 2

Reaction 2: Gene expression
Product: TERT
Inhibitors (-): SP1/HDAC

Reaction 3: Gene expression
Product: TERT
Positive regulators: Max/c-MYC [nucleus]
Where:
  Max/c-MYC = complex of c-MYC, Max

Reaction 4: Gene expression
Product: TERT
Positive regulators: SP1 [nucleus]

Reaction 5: Gene expression
Product: TERT
Inhibitors (-): MZF2 (MZF1) [nucleus]

Reaction 6: Gene expression
Product: TERT
Inhibitors (-): MAD/Max [nucleus]
Where:
  MAD/Max = complex of MAD (MXD1), Max

Reaction 7: Gene expression
Product: TERT
Inhibitors (-): WT1 [nucleus]

Reaction 8: Complex assembly
Reaction: p53 (TP53) + SP1 -> p53/SP1
Compartment: nucleus
Where:
  p53/SP1 = complex of p53 (TP53), SP1

Reaction 9: Gene expression
Product: TERT
Positive regulators: Estrogen/ER alpha [nucleus]
Where:
  Estrogen/ER alpha = complex of Estrogen, ER alpha (ESR1)

Members (10): ESR1, HDAC1, MAX, MXD1, MYC, MZF1, SP1, TERT, TP53, WT1